Narbonolide (cpd08794) in ModelSEED biochemistry

formula C20H32O5, charge 0, mass 352.0; SMILES CC[C@H]1OC(=O)[C@H](C)C(=O)[C@H](C)[C@@H](O)[C@@H](C)C[C@@H](C)C(=O)/C=C/[C@H]1C; InChIKey YFFOFFWSBYZSOI-HQWJGCFGSA-N

Synonyms: (3R,5R,6S,7S,9R,11E,13R,14R)-14-ethyl-6-hydroxy-3,5,7,9,13-pentamethyloxacyclotetradec-11-ene-2,4,10-trione

KEGG C11997; MetaCyc CPD-15995; ChEBI 29650

Formed in:
- 5 NADPH + 12 H+ + Malonyl-CoA + 6 Methylmalonyl-CoA => 2 H2O + 5 NADP + 7 CoA + 7 CO2 + Narbonolide (rxn15620)
- 5 NADPH + 12 H+ + Malonyl-CoA + 6 L-methylmalonyl-CoA => 2 H2O + 5 NADP + 7 CoA + 7 CO2 + Narbonolide (rxn15621)
- 5 NADPH + 12 H+ + Malonyl-CoA => 2 H2O + 5 NADP + 7 CoA + 7 CO2 + Narbonolide (rxn42178, EC 2.3.1.240)
- 5 NADPH + 12 H+ + Malonyl-CoA + 6 D-methylmalonyl-CoA => 2 H2O + 5 NADP + 7 CoA + 7 CO2 + Narbonolide (rxn51613)
Consumed in:
- CoA + CO2 + Narbonolide => Malonyl-CoA + Propionyl-CoA + Methylmalonyl-CoA (rxn04320)
- dTDP-D-desosamine + Narbonolide <=> H+ + dTDP + Narbomycin (rxn04322, EC 2.4.1.277)
- dTDP-alpha-D-desosamine + Narbonolide <=> H+ + dTDP + Narbomycin (rxn39727)